# EDRF1
Organism: Homo sapiens
Identifier: Q3B7T1
Protein name: Erythroid differentiation-related factor 1

Regulation collected from pathway and interaction resources:
- CREB1 (Cyclic AMP-responsive element-binding protein 1) activates EDRF1 [SPIKE; PMID 20864035]

Intercellular roles and location: intracellular, transmembrane